# SLC6A8
Organism: Homo sapiens
Protein name: Sodium- and chloride-dependent creatine transporter 1

Receptors in cell-cell communication lists:
- LIFR (Leukemia inhibitory factor receptor): listed by Cellinker (via LIANA), LIANA consensus, NicheNet v2